Schematic drawing to illustrate the neurochemistry and molecular mechanisms of c-fos and Fos expression in strongly activated neurons in prefrontal cortex and nucleus accumbens of awake behaving animals
Using c-fos to study neuronal ensembles in corticostriatal circuitry of addiction. Fabio C. Cruz, et al. Brain Res. ;1628(0 0):157-173. PMC4427550, Figure 2

Schematic drawing to illustrate the neurochemistry and molecular mechanisms of c-fos and Fos expression in strongly activated neurons in prefrontal cortex and nucleus accumbens of awake behaving animals. Glutamate is the main excitatory neurotransmitter that increases neural activity. Dopamine enhances (red arrow and + sign) glutamate-mediated neural activation of the small proportion of neurons that have the highest levels of neural activity while inhibiting neural activation of the majority of neurons that have lower levels of neural activity. The detailed electrophysiological mechanisms underlying this glutamate-dopamine interaction are described in (). Strong persistent neural activity induces calcium (Ca2+) influx through NMDA-type glutamate receptors and voltage-sensitive calcium channels (VSCCs) to levels that are sufficient for phosphorylating and activating ERK/MAPK via the Ras-Raf-MEKK pathway. ERK/MAPK activation leads to phosphorylation of Elk-1 that is associated with serum response factor (SRF) as well as phosphorylation of CREB via ribosomal S6 kinase (RSK). Elk-1/SRF and CREB are transcription factors that, when phosphorylated, can induce transcription of the coding sequence for c-fos. Transcribed c-fos mRNA and the translated protein product Fos can be used as markers of strongly activated neurons.
